TNIP3: pathway-derived functional interactions
Reactome functional interaction network. Organism: Homo sapiens.

TNIP3 is acted on by [expression control] STAT3.
TNIP3 is functionally linked, without direction, to [same complex, shared input] TNFAIP3.